MNXR142093: R06443

Reaction: 3-hydroxy-2-methyl-4-pyrone = dTDP-2,6-dideoxy-D-glycero-hex-2-enos-4-ulose
Not balanced or not checked.
Compounds:
- 3-hydroxy-2-methyl-4-pyrone (MNXM101831; chebi:69438), C6H6O3, charge 0, SMILES CC1=C(O)C(=O)C=CO1
- dTDP-2,6-dideoxy-D-glycero-hex-2-enos-4-ulose (MNXM162672; chebi:88119), C16H20N2O14P2, charge -2, SMILES CC1=CN([C@H]2C[C@H](O)[C@@H](COP(=O)([O-])OP(=O)([O-])O[C@@H]3C=C(O)C(=O)[C@@H](C)O3)O2)C(=O)NC1=O

The same reaction in each source database:
- ModelSEED rxn04305 (R06443): dTDP 1-ester with (6R)-5,6-dihydro-4-hydroxy-6-methyl-5-oxo-2H-pyran = Maltol
